An enzyme class
Reactions measured:
- 7,8-Dihydroneopterin <-> 7,8-Dihydromonapterin

EC 5.1.99.8, 7,8-dihydroneopterin epimerase (SABIO-RK enzyme)
Class: Isomerases > Racemases and epimerases > Acting on other compounds